Organism: Baumannia cicadellinicola subsp. Homalodisca coagulata

Sub-pathway: isopentenyl diphosphate from 1-deoxy-D-xylulose 5-phosphate
Step 1 of 6: 1-deoxy-D-xylulose 5-phosphate reductoisomerase, gene dxr (BCI_0531), UniProt Q1LSV3, EC 1.1.1.267
  1-deoxy-D-xylulose 5-phosphate + NADPH + H(+) => 2-C-methyl-D-erythritol 4-phosphate + NADP(+) [RHEA:13717]
  Cofactors: Mg(2+), Mn(2+)
  Function: Catalyzes the NADPH-dependent rearrangement and reduction of 1-deoxy-D-xylulose-5-phosphate (DXP) to 2-C-methyl-D-erythritol 4-phosphate (MEP).
  Evidence for the pathway: by sequence model
Step 2 of 6: 2-C-methyl-D-erythritol 4-phosphate cytidylyltransferase, gene ispD (BCI_0211), UniProt Q1LTP8, EC 2.7.7.60
  2-C-methyl-D-erythritol 4-phosphate + CTP + H(+) = 4-CDP-2-C-methyl-D-erythritol + diphosphate [RHEA:13429]
  Function: Catalyzes the formation of 4-diphosphocytidyl-2-C-methyl-D-erythritol from CTP and 2-C-methyl-D-erythritol 4-phosphate (MEP).
  Evidence for the pathway: by sequence model
Step 3 of 6: 4-diphosphocytidyl-2-C-methyl-D-erythritol kinase, gene ispE (BCI_0292), UniProt Q1LTH3, EC 2.7.1.148
  4-CDP-2-C-methyl-D-erythritol + ATP = 4-CDP-2-C-methyl-D-erythritol 2-phosphate + ADP + H(+) [RHEA:18437]
  Function: Catalyzes the phosphorylation of the position 2 hydroxy group of 4-diphosphocytidyl-2C-methyl-D-erythritol.
  Evidence for the pathway: by sequence model
Step 5 of 6: 4-hydroxy-3-methylbut-2-en-1-yl diphosphate synthase (flavodoxin), gene ispG (BCI_0008), UniProt Q1LU77, EC 1.17.7.3
  (2E)-4-hydroxy-3-methylbut-2-enyl diphosphate + oxidized [flavodoxin] + H2O + 2 H(+) = 2-C-methyl-D-erythritol 2,4-cyclic diphosphate + reduced [flavodoxin] [RHEA:43604]
  Cofactors: [4Fe-4S] cluster
  Evidence for the pathway: by sequence model
Step 6 of 6: 4-hydroxy-3-methylbut-2-enyl diphosphate reductase, gene ispH (BCI_0558), UniProt Q1LSS7, EC 1.17.7.4
  isopentenyl diphosphate + 2 oxidized [2Fe-2S]-[ferredoxin] + H2O = (2E)-4-hydroxy-3-methylbut-2-enyl diphosphate + 2 reduced [2Fe-2S]-[ferredoxin] + 2 H(+) [RHEA:24488]
  dimethylallyl diphosphate + 2 oxidized [2Fe-2S]-[ferredoxin] + H2O = (2E)-4-hydroxy-3-methylbut-2-enyl diphosphate + 2 reduced [2Fe-2S]-[ferredoxin] + 2 H(+) [RHEA:24825]
  Cofactors: [4Fe-4S] cluster
  Evidence for the pathway: by sequence model

Pathway: isopentenyl diphosphate biosynthesis via DXP pathway (isoprenoid biosynthesis) in Baumannia cicadellinicola subsp. Homalodisca coagulata.
